MNXR122484: bacteriochlorophyllide-a dehydrogenase

Reaction: NADH (MNXM10) + H(+) (MNXM1) + bacteriochlorophyllide a (MNXM726545) = 3-deacetyl-3-(1-hydroxyethyl)bacteriochlorophyllide a (MNXM740377) + NAD(+) (MNXM8)
Mass and charge balanced.
Compounds:
- NADH (MNXM10; chebi:57945), C21H27N7O14P2, charge -2, SMILES NC(=O)C1=CN([C@@H]2O[C@H](COP(=O)([O-])OP(=O)([O-])OC[C@H]3O[C@@H](N4C=NC5=C4N=CN=C5N)[C@H](O)[C@@H]3O)[C@@H](O)[C@H]2O)C=CC1
- H(+) (MNXM1; mnx:PROTON), H, charge 1, SMILES [H+]
- bacteriochlorophyllide a (MNXM726545; metacycM:CPD-9066), C35H34MgN4O6, charge -2, SMILES CC[C@H]1C2=N3C(=CC4=C(C(C)=O)C(C)=C5C=C6[C@@H](C)[C@H](CCC(=O)[O-])C7=N6~[Mg]~3(N54)N3C(=C2)C(C)=C2C(=O)[C-](C(=O)OC)C7=C23)[C@@H]1C
- 3-deacetyl-3-(1-hydroxyethyl)bacteriochlorophyllide a (MNXM740377; metacycM:CPD-9065), C35H36MgN4O6, charge -2, SMILES CC[C@H]1C2=N3C(=CC4=C(C(C)O)C(C)=C5C=C6[C@@H](C)[C@H](CCC(=O)[O-])C7=N6~[Mg]~3(N54)N3C(=C2)C(C)=C2C(=O)[C-](C(=O)OC)C7=C23)[C@@H]1C
- NAD(+) (MNXM8; chebi:57540), C21H26N7O14P2, charge -1, SMILES NC(=O)C1=CC=C[N+]([C@@H]2O[C@H](COP(=O)([O-])OP(=O)([O-])OC[C@H]3O[C@@H](N4C=NC5=C4N=CN=C5N)[C@H](O)[C@@H]3O)[C@@H](O)[C@H]2O)=C1
EC numbers: 1.1.1.396 (bacteriochlorophyllide-a dehydrogenase)

The same reaction in each source database:
- MetaCyc RXN-8787: 3-deacetyl-3-(1-hydroxyethyl)bacteriochlorophyllide a + NAD+ => bacteriochlorophyllide a + NADH + H+
